Enterocin biosynthetic gene cluster (DoBISCUIT)

Organism: Streptomyces maritimus

Genes, in cluster order
- encE (Enter_00010, AF254925 513-1004, +): putative MerR family transcriptional regulator. 4.1 transcriptional regulator
- encF (Enter_00020, AF254925 1749-2600, +): putative transcriptional regulator. SARP family; 4.1 transcriptional regulator
  PMID 11137817: Cloning, sequencing and analysis of the enterocin biosynthesis gene cluster from the marine isolate 'Streptomyces maritimus': evidence for the derailment of an aromatic polyketide synthase. (Chem Biol. , 2000) Curator's comment: enterocin と wailupemycinsの生合成をコードするgene clusterの同定。 EncF: Transcriptional activator Streptomyces antibiotic regulatory protein (SARP) familyのtranscriptional activatorsにとても似ている。SARP familyは形態学的分化と二次代謝産物の調節に関連がある。 二次代謝のとき、SARPsはRNA polymerasesとpromoter領域の相互作用を拡大するために特異的なDNA配列のリピートへ結合する。EncFのbinding sitesの可能性があるリピートが、encFとencGの間に同定された。 encFは低いGC含量(63.5%)を示し、Streptomycesでは珍しいコドンを多く含む 。珍しいTTA codonは多くのSARP genesに存在していて、Streptomycesにおいて調節と抵抗性で役割を果たすと知られているが、SARPのhomologueであるencFではなく、encTにこれが存在する。 Related Reference ACC Q83X29 PmId PMID 12791134: The large linear plasmid pSLA2-L of Streptomyces rochei has an unusually condensed gene organization for secondary metabolism. (Mol Microbiol. , 2003) PMID 20378964: Regulation of lankamycin biosynthesis in Streptomyces rochei by two SARP genes, srrY and srrZ. (Biosci Biotechnol Biochem. , 2010) Curator's comment: Blast 29th, id43%, 9e-49 Streptomyces rochei_srrY SARP family regulator SrrY --- [PMID: 12791134](2003) ORF75: SARP family regulatory protein Gene disruptionからLankacidin, Lankamycin産生に不可欠と確認。 conserved DNA-binding motifsのalignment fig.あり。 --- [PMID: 20378964](2010) 上記論文と同じ著者ら。 srrY geneはsrrZ mutantで転写されたが、srrZ geneはsrrY mutantで転写されなかった。 SrrY proteinは特異的にsrrZの promoter regionに結合することを確認。 srrZの相
- encG (Enter_00030, AF254925 3163-2672, -): hypothetical protein. 5.4 hypothetical protein
  PMID 11137817: Cloning, sequencing and analysis of the enterocin biosynthesis gene cluster from the marine isolate 'Streptomyces maritimus': evidence for the derailment of an aromatic polyketide synthase. (Chem Biol. , 2000) Curator's comment: enterocin と wailupemycinsの生合成をコードするgene clusterの同定。 EncG: Unknown EncGは、type II PKS pathwaysで見られるタンパクのfamilyに相同がある。このfamilyにはMtmX(mithramycin), DpsH(daunorubicin), ActVI-ORFA(actinorhodin), Gra-ORF31 (granaticin)が含まれる。 Related Reference ACC Q2PA04 NITE Stref_00110 PmId PMID 16751529: Isolation, characterization, and heterologous expression of the biosynthesis gene cluster for the antitumor anthracycline steffimycin. (Appl Environ Microbiol. , 2006) Curator's comment: Blast 14th, id35%, 9e-17 Streptomyces steffisburgensis_stfX Cyclase [DoBISCUIT]hypothetical protein StfXはpolyketideの4番目の環化をすると考えられていたが、stfX不活化mutantでも4th ring cyclizationされたcompound 1を検出。 よってこの環化は自発的に発生し、StfXはこの過程を促進するとされている。 ACC Q9ZAT9 NITE Adria_00050 PmId PMID 9864344: Doxorubicin overproduction in Streptomyces peucetius: cloning and characterization of the dnrU ketoreductase and dnrV genes and the doxA cytochrome P-450 hydroxylase gene. (J Bacteriol. , 1999) PMID 10631513: A two-plasmid system for the glycosylation of polyketide antibiotics: bioconversion of epsilon-rhodomycinone to rhodomycin D. (Chem Biol. , 1999) Curator's comment: Blast 20th, id36%, 3e-12, N末50aaほど余る Streptomyces peucetius_dpsH(dnmW) Daunorubicin biosynthesis enzyme [DoBISCUIT]hypothetical protein -
- encH (Enter_00040, AF254925 3330-4937, +): cinnamic acid--CoA ligase cinnamoyl-CoA synthetase. 2.2 modification addition of starter unit; EC 6.2.1.-
  PMID 11137817: Cloning, sequencing and analysis of the enterocin biosynthesis gene cluster from the marine isolate 'Streptomyces maritimus': evidence for the derailment of an aromatic polyketide synthase. (Chem Biol. , 2000) PMID 12511484: Characterization of benzoyl coenzyme A biosynthesis genes in the enterocin-producing bacterium "Streptomyces maritimus". (J Bacteriol. , 2003) Curator's comment: [PMID: 11137817](2000) enterocin と wailupemycinsの生合成をコードするgene clusterの同定。 EncH: Acyl-CoA ligase 配列解析のみ。long-chain fatty acid-CoA ligasesと相同性がある。 PKS starter unitであるbenzoic acidの生合成経路(Figure 3)で、2番目の反応として cinnamic acid → cinnamoyl-CoAを触媒すると考えられている。 --- 同じ著者らの続報。 [PMID: 12511484](2003) benzoyl-CoA生合成遺伝子についての報告。 EncH: Cinnamate-CoA ligase encH, encI, encJの破壊mutantは、benzoyl-CoA-primed enterocinの収量がwildより下がった。 完全に抑制されないのは、一次代謝酵素が代替しているのかもしれない。 encH mutantは翻訳共役なencI の不活化の影響を受けているのかもしれず、EncHの機能が不明瞭なので、EncHをoctahistidyl-tagged recombinant proteinとして発現、精製し、実際にin virtoでtrans-cinnamic acidのCoA活性化を触媒することを確認した(unpublished observations)。 Related Reference ACC Q9EY88 PmId PMID 11152072: Identification of Amycolatopsis sp. strain HR167 genes, involved in the bioconversion of ferulic acid to vanillin. (Appl Microbiol Biotechnol. , 2000) Curator's comment: Blast 126th, id34%, 4e-58 Amycolatopsis sp. HR167_fcs Feruloyl-CoA synthetase Amycolatopsis sp. strain HR167からech (encoding enoyl-CoA hydratase/aldolase), fcs (encoding an unusual feruloyl-CoA synthetase)を含む4 kb断片をクローニングしてシークエンス。 この断片をE. coliに導入す
- encI (Enter_00050, AF254925 4934-5710, +): putative cinnamoyl-CoA hydratase. 2.2 modification addition of starter unit; EC 4.2.1.-
  PMID 11137817: Cloning, sequencing and analysis of the enterocin biosynthesis gene cluster from the marine isolate 'Streptomyces maritimus': evidence for the derailment of an aromatic polyketide synthase. (Chem Biol. , 2000) PMID 12511484: Characterization of benzoyl coenzyme A biosynthesis genes in the enterocin-producing bacterium "Streptomyces maritimus". (J Bacteriol. , 2003) Curator's comment: [PMID: 11137817](2000) enterocin と wailupemycinsの生合成をコードするgene clusterの同定。 EncI: Enoyl-CoA hydratase 配列解析のみ。 PKS starter unitであるbenzoic acidの生合成経路(Figure 3)で、3番目の反応として cinnamoyl-CoA→3-hydroxy-3-phenylpropionyl-CoAを触媒すると考えられている。 --- 同じ著者らの続報。 [PMID: 12511484](2003) benzoyl-CoA生合成遺伝子についての報告。 EncI: Cinnamoyl-CoA hydratase encH, encI, encJの破壊mutantは、benzoyl-CoA-primed enterocinの収量がwildより下がった。 encI mutantは、cinnamic acid and enterocin産生が20-25%まで低下するが、d5-benzoic acidの補充でenterocin産生はwildレベルまで回復する。 完全に抑制されないのは、一次代謝酵素が代替しているのかもしれない。 EncI cinnamoyl-CoA hydrataseはfatty acid enoyl-CoA hydratasesにAA配列類似性があり、Gly-116, Glu-119, and Glu-139は相同なfatty-acid-type hydratasesの触媒活性に必要な残基である。 Related Reference ACC P52046 PmId PMID 8655474: Cloning, sequencing, and expression of clustered genes encoding beta-hydroxybutyryl-coenzyme A (CoA) dehydrogenase, crotonase, and butyryl-CoA dehydrogenase from Clostridium acetobutylicum ATCC 824. (J Bacteriol. , 1996) Curator's comment: Blast 51st, id33%, 9e-21 Clostridium acetobutylicum_crt 3-hydroxybutyryl-CoA dehydratase(EC 4.2.1.55) BCS (butyryl-CoA synthesis) oper
- encJ (Enter_00060, AF254925 7058-5856, -): putative 3-keto-3-phenylpropionyl-CoA thiolase. 2.2 modification addition of starter unit; EC 2.3.1.-
  PMID 11137817: Cloning, sequencing and analysis of the enterocin biosynthesis gene cluster from the marine isolate 'Streptomyces maritimus': evidence for the derailment of an aromatic polyketide synthase. (Chem Biol. , 2000) PMID 12511484: Characterization of benzoyl coenzyme A biosynthesis genes in the enterocin-producing bacterium "Streptomyces maritimus". (J Bacteriol. , 2003) Curator's comment: [PMID: 11137817](2000) enterocin と wailupemycinsの生合成をコードするgene clusterの同定。 EncJ: beta-Oxoacyl-CoA thiolase 配列解析のみ。 PKS starter unitであるbenzoic acidの生合成経路(Figure 3)で、5番目の反応として beta-ketophenylpropionyl-CoA → benzoyl-CoA を触媒すると考えられている。 --- 同じ著者らの続報。 [PMID: 12511484](2003) benzoyl-CoA生合成遺伝子についての報告。 EncJ: 3-Keto-3-phenylpropionyl-CoA thiolase encH, encI, encJの破壊mutantは、benzoyl-CoA-primed enterocinの収量がwildより下がった。 encJ mutantはenterocin産生は減少するが、cinnamic acid産生は増える。 d5-benzoic acidの補充で、enterocin産生はwildレベルに回復する。 mutantで完全に抑制されないのは、一次代謝酵素が代替しているのかもしれない。 特にencJでは他のgenesと比べて25%しかenterocin産生の減少がないので、強い相補が考えられる。 EncJ はacyl-CoAsをもたらすbeta-ketothiolaseに似ているので、 3-keto-3-phenylpropionyl-CoA → benzoyl-CoA への直接変換を触媒すると予測される。 Related Reference ACC P0C7L2 PmId Curator's comment: Blast 286th, id32%, 6e-23 E.coli_paaJ 3-oxoadipyl-CoA/3-oxo-5,6-dehydrosuberyl-CoA thiolase (EC 2.3.1.174) --- [PMID: 17259607](2007) paaE gene (formerly named paaJ)がコードするbeta-ketoadipyl-CoA thiolaseが、好気的フェニル酢酸分解経路の最終ステップとして、beta-ketoadipyl-CoA → succinyl-CoA + acetyl-CoA へのthiolytic cleavageを触媒することをin vivoと in vitro実験で明らかにした。 --- 
- encK (Enter_00070, AF254925 7798-7073, -): SAM-dependent O-methyltransferase. 3.2 modification methylation; EC 2.1.1.-
  PMID 11137817: Cloning, sequencing and analysis of the enterocin biosynthesis gene cluster from the marine isolate 'Streptomyces maritimus': evidence for the derailment of an aromatic polyketide synthase. (Chem Biol. , 2000) PMID 11893195: Mutational analysis of the enterocin favorskii biosynthetic rearrangement. (Org Lett. , 2002) PMID 15505225: EncM, a versatile enterocin biosynthetic enzyme involved in Favorskii oxidative rearrangement, aldol condensation, and heterocycle-forming reactions. (Proc Natl Acad Sci U S A. , 2004) PMID 17704772: Enzymatic total synthesis of enterocin polyketides. (Nat Chem Biol. , 2007) Curator's comment: [PMID: 11137817](2000) enterocin と wailupemycinsの生合成をコードするgene clusterの同定。 EncK: Methyltransferase (MT) 配列解析のみ。 --- [PMID: 11893195](2002) abstract S.maritimusのenterocin生合成に関わるencMおよびencKの解析。 どちらのmutantもenterocin産生が停止し、nonrearranged-、nonmethylated polyketideが蓄積。 これまでは、EncMがFavorskii-like rearrangement、EncKがO-methylationを触媒していると考えられていたが、どちらのproductもFavorskii-like rearrangementに関与していることが示された。 特に、EncMについては、その役割から"favorskiiase"とも呼ばれるようである。 --- [PMID: 15505225](2004) Favorskii-like rearrangementに関与するのがEncM単独であるとわかったのでEncKについて再検討したところ、発酵条件が影響していたことが判明。 異種性に発現したencABCLMN/encDでFavorskii-like rearrangement済のdesmethyl-5-deoxyenterocinを検出。encABCLMN/encDKで5-deoxyenterocinを検出。 よってEncKは desmethyl-5-deoxyenterocin → 5-deoxyenterocinを担う。 このメチル化はenterocin生合成において最後から2番目のステップである。 pyrone環を持っているbicyclic polyketidesはvivoでメチル化されないので、EncKはenterocinのpyrone環のために特異的であるよう
- encD (Enter_00080, AF254925 8626-7826, -): polyketide C-9 ketoreductase. 3.3 modification reduction
  PMID 11137817: Cloning, sequencing and analysis of the enterocin biosynthesis gene cluster from the marine isolate 'Streptomyces maritimus': evidence for the derailment of an aromatic polyketide synthase. (Chem Biol. , 2000) PMID 15123240: Context-dependent behavior of the enterocin iterative polyketide synthase; a new model for ketoreduction. (Chem Biol. , 2004) PMID 17704772: Enzymatic total synthesis of enterocin polyketides. (Nat Chem Biol. , 2007) Curator's comment: [PMID: 11137817](2000) enterocin と wailupemycinsの生合成をコードするgene clusterの同定。 EncD: KR actinorhodin生合成におけるKRであるActIII をEncDは代替できるので、類似した機能がEncDにある。 --- [PMID: 15123240](2004) 内在性ketoreductase(KR)であるEncDがないと、enterocin minimal PKSはbenzoate-primed polyketidesを産生できない。相同なactinorhodinのKRであるActIII または EncD active site mutantsで相補されても産生できない。 よって、enterocin PKSは、functional PKS enzyme complexにおける単なる構造的ではない触媒的な役割を果たすためにEncDを要求するということが示唆され、よってEncDは完全な組み立て後ではなく、鎖伸長の間にpolyketide鎖を還元すると考えられる。 --- [PMID: 17704772](2007) enc genesを異種性に発現して得たタンパクを用いて、enterocinをin vitroに合成している。 EncDがcofactor NADPHと共に存在しないとoctaketides(enterocin and wailupemycin)を産生できず、acetate-primed nonaketideを産生する。このacetate-primed nonaketideはC-9での還元がされておらず、EncD存在下で見られるoctaketidesはC-9が還元されている。 よって、benzoate or acetateの基質を選択する追加的機能があるのかもしれない。
- encA (Enter_00090, AF254925 8815-10086, +): polyketide synthase beta-ketoacyl synthase subunit. type II PKS; 1.1 PKS
  domain order (lower case is inactive): KS
  PMID 11137817: Cloning, sequencing and analysis of the enterocin biosynthesis gene cluster from the marine isolate 'Streptomyces maritimus': evidence for the derailment of an aromatic polyketide synthase. (Chem Biol. , 2000) PMID 15123240: Context-dependent behavior of the enterocin iterative polyketide synthase; a new model for ketoreduction. (Chem Biol. , 2004) PMID 17704772: Enzymatic total synthesis of enterocin polyketides. (Nat Chem Biol. , 2007) Curator's comment: [PMID: 11137817](2000) enterocin と wailupemycinsの生合成をコードするgene clusterの同定。 EncA: KS alpha 配列解析のみ。 --- [PMID: 15123240](2004) [PMID: 17704772](2007) cluster報告をふまえ、encAはminimal PKS genesのひとつとして異種性発現に使用されている。
- encB (Enter_00100, AF254925 10083-11306, +): polyketide synthase chain length factor subunit. type II PKS; 1.1 PKS
  domain order (lower case is inactive): CLF
  PMID 11137817: Cloning, sequencing and analysis of the enterocin biosynthesis gene cluster from the marine isolate 'Streptomyces maritimus': evidence for the derailment of an aromatic polyketide synthase. (Chem Biol. , 2000) PMID 15123240: Context-dependent behavior of the enterocin iterative polyketide synthase; a new model for ketoreduction. (Chem Biol. , 2004) PMID 17704772: Enzymatic total synthesis of enterocin polyketides. (Nat Chem Biol. , 2007) Curator's comment: [PMID: 11137817](2000) enterocin と wailupemycinsの生合成をコードするgene clusterの同定。 EncB: KS beta 配列解析のみ。 --- [PMID: 15123240](2004) [PMID: 17704772](2007) cluster報告をふまえ、encBはminimal PKS genesのひとつとして異種性発現に使用されている。
- encC (Enter_00110, AF254925 11354-11602, +): polyketide synthase acyl carrier protein subunit. type II PKS; 1.1 PKS
  domain order (lower case is inactive): ACP
  PMID 11137817: Cloning, sequencing and analysis of the enterocin biosynthesis gene cluster from the marine isolate 'Streptomyces maritimus': evidence for the derailment of an aromatic polyketide synthase. (Chem Biol. , 2000) PMID 15123240: Context-dependent behavior of the enterocin iterative polyketide synthase; a new model for ketoreduction. (Chem Biol. , 2004) PMID 17704772: Enzymatic total synthesis of enterocin polyketides. (Nat Chem Biol. , 2007) PMID 16448095: Priming type II polyketide synthases via a type II nonribosomal peptide synthetase mechanism. (J Am Chem Soc. , 2006) Curator's comment: [PMID: 11137817](2000) enterocin と wailupemycinsの生合成をコードするgene clusterの同定。 EncC: ACP 配列解析のみ。 --- [PMID: 15123240](2004) [PMID: 17704772](2007) cluster報告をふまえ、encBはminimal PKS genesのひとつとして異種性発現に使用されている。 --- [PMID: 16448095](2006) EncNの機能検証のため、EncCはrecombinant apo-/holo- ACPsとして用意され、使用されている。 EncNによる[7-14C]benzoic acidの移動には、EncCがphosphopantetheinylateされる必要がある。
- encL (Enter_00120, AF254925 11655-12677, +): acyl-ACP thioesterase. type II thioesterase non-acetate starter unit; 1.4 Other
  PMID 11137817: Cloning, sequencing and analysis of the enterocin biosynthesis gene cluster from the marine isolate 'Streptomyces maritimus': evidence for the derailment of an aromatic polyketide synthase. (Chem Biol. , 2000) PMID 21531566: Policing starter unit selection of the enterocin type II polyketide synthase by the type II thioesterase EncL. (Bioorg Med Chem. , 2011) Curator's comment: [PMID: 11137817](2000) enterocin と wailupemycinsの生合成をコードするgene clusterの同定。 EncL: AT 配列解析。encLはputative ACPのすぐ下流に位置している。 EncLはpolyketide and fatty acid synthasesのAT protein or domainに似ており、たぶんACPへのbenzoyl-CoAの移動を触媒する。 --- [PMID:21531566](2011) encL mutantはwildと類似したレベルのenterocinを産生。 encABCNDを含んだplasmidを異種性発現すると、benzoate-primed polyketides wailupemycinsを産生。 8His-tagged EncLをE.coliで産生してin vitro実験に使用。 EncABC + malonyl-CoA でuncharacterized acetate primed polyketidesが産生されるが、この反応にEncLを加えるとこれらの産物が減る。 EncABCN + benzoyl-CoA, malonyl-CoA でbenzoate-primed wailupemycinsが産生されるが、この反応にEncLを加えるとこれらの産物が増える。 acetyl- and benzoyl-EncC に EncLを加えたときのholo-EncC, acetyl-EncC, and benzoyl-EncCの量をタイムコースで定量。 acetyl-EncCはEncLを加えて30秒後に枯渇。これに対応するholo-EncC増加あり。 benzoyl-EncCは相対的にゆっくり加水分解された。 これらの結果からEncLは、misprimed acetyl-ACP(EncC)を加水分解してEncCに戻すことにより正しいstarter unit benzoyl-ACP(EncC)が取り込まれ、enterocin合成が進むようにすると提唱。 Related Reference ACC Q9F6D9 NITE R1128_00030 PmId PMID 15260498: The acyltransferase homologue from the initiation module of the R1128 polyketide synthase is an acyl-ACP thioesterase that edits acetyl primer units
- encM (Enter_00130, AF254925 12734-14128, +): oxidoreductase. 3.4 other modification
  PMID 11137817: Cloning, sequencing and analysis of the enterocin biosynthesis gene cluster from the marine isolate 'Streptomyces maritimus': evidence for the derailment of an aromatic polyketide synthase. (Chem Biol. , 2000) PMID 11893195: Mutational analysis of the enterocin favorskii biosynthetic rearrangement. (Org Lett. , 2002) PMID 15505225: EncM, a versatile enterocin biosynthetic enzyme involved in Favorskii oxidative rearrangement, aldol condensation, and heterocycle-forming reactions. (Proc Natl Acad Sci U S A. , 2004) PMID 17704772: Enzymatic total synthesis of enterocin polyketides. (Nat Chem Biol. , 2007) PMID 24162851: Flavin-mediated dual oxidation controls an enzymatic Favorskii-type rearrangement. (Nature. , 2013) PMID 26067765: Biochemical Establishment and Characterization of EncM's Flavin-N5-oxide Cofactor. (J Am Chem Soc. , 2015) Curator's comment: [PMID: 11137817](2000) enterocin と wailupemycinsの生合成をコードするgene clusterの同定。 EncM: FAD-dependent oxygenase --- [PMID: 11893195](2002) abstract S.maritimusのenterocin合成に関わるencMおよびencKの解析。 どちらのmutantも、enterocin産生が停止し、nonrearranged-、nonmethylated polyketideが蓄積。 これまでは、EncMがFavorskii-like rearrangement、EncKがO-methylationを触媒していると 考えられていたが、どちらのproductもFavorskii-like rearrangementに関与していることが示された。 特に、EncMについては、その役割から"favorskiiase"とも呼ばれるようである。 --- [PMID: 15505225](2004) S.maritimusのenterocin合成に関わる遺伝子群のタンパク発現ベクター(encABCDLMNおよびそのvariantなどを含む)を構築。host cell にS.lividans K4-114株を用いてrecombinant strainを作製し、各発現タンパクによる主要polyketide産物を調査
- encN (Enter_00140, AF254925 14240-15808, +): benzoyl-ACP synthetase benzoate--CoA ligase benzoate--ACP ligase. 2.2 modification addition of starter unit
  PMID 11137817: Cloning, sequencing and analysis of the enterocin biosynthesis gene cluster from the marine isolate 'Streptomyces maritimus': evidence for the derailment of an aromatic polyketide synthase. (Chem Biol. , 2000) PMID 12511484: Characterization of benzoyl coenzyme A biosynthesis genes in the enterocin-producing bacterium "Streptomyces maritimus". (J Bacteriol. , 2003) PMID 12889947: Mutasynthesis of enterocin and wailupemycin analogues. (J Am Chem Soc. , 2003) PMID 16448095: Priming type II polyketide synthases via a type II nonribosomal peptide synthetase mechanism. (J Am Chem Soc. , 2006) PMID 17704772: Enzymatic total synthesis of enterocin polyketides. (Nat Chem Biol. , 2007) PMID 19215142: In vitro biosynthesis of unnatural enterocin and wailupemycin polyketides. (J Nat Prod. , 2009) Curator's comment: [PMID: 11137817](2000) enterocin と wailupemycinsの生合成をコードするgene clusterの同定。 EncN : Aryl-CoA ligase 配列解析のみ。 EncN は、benzoate starter unitの活性化でたぶん機能する。 enterocinへのd5-benzoic acid取り込みが既に報告されているので、EncNは実際に機能的であると示唆される。 --- 同じ著者らの続報。 [PMID: 12511484](2003) benzoyl-CoA生合成遺伝子についての報告。 EncN : Benzoate-CoA ligase encN geneの破壊はenterocin産生に影響しないが、d5-benzoateをenterocinに取り込めない。 EncN は外来性benzoic acidを利用するための基質経路としてある程度役立つ。 --- [PMID: 12889947](2003) iterative type II PKSsでstarter置換によるmutasynthesisを試みた報告。 encP(-) mutantへのaryl acidsと対応するSNAC化合物の投与による産物解析から、in vivoでの厳密なstarter unit特異性が観察されている。 recombinant EncN はbenzoateにとても高い親和性を持った。そこでbenzoateに対する競合測定によってrecombinant EncNの基質特異性を解析
- encO (Enter_00150, AF254925 16242-15850, -): hypothetical protein. 5.4 hypothetical protein
  PMID 11137817: Cloning, sequencing and analysis of the enterocin biosynthesis gene cluster from the marine isolate 'Streptomyces maritimus': evidence for the derailment of an aromatic polyketide synthase. (Chem Biol. , 2000) Curator's comment: enterocin と wailupemycinsの生合成をコードするgene clusterの同定。 EncO: Unknown 短いORF_encOの推定遺伝子産物はDBのいかなるタンパクにも似ていない。
- encP (Enter_00160, AF254925 17840-16269, -): phenylalanine ammonia-lyase. 2.2 modification addition of starter unit; EC 4.3.1.24
  PMID 11137817: Cloning, sequencing and analysis of the enterocin biosynthesis gene cluster from the marine isolate 'Streptomyces maritimus': evidence for the derailment of an aromatic polyketide synthase. (Chem Biol. , 2000) PMID 12082112: Inactivation, complementation, and heterologous expression of encP, a novel bacterial phenylalanine ammonia-lyase gene. (J Biol Chem. , 2002) PMID 26390197: The Bacterial Ammonia Lyase EncP: A Tunable Biocatalyst for the Synthesis of Unnatural Amino Acids. (J Am Chem Soc. , 2015) Curator's comment: [PMID: 11137817](2000) enterocin と wailupemycinsの生合成をコードするgene clusterの同定。 EncP: PAL(phenylalanine ammonia lyase) 配列解析からhistidine ammonia lyases (histidases, HALs)としては機能しないと示唆される。 PALは植物におけるbenzoate合成経路の初期反応であるL-phenylalanine → trans-cinnamic acidの変換を触媒。細菌のPAL geneやタンパクはこれまでに報告されていない。 --- 同じ著者ら。 [PMID: 12082112](2002) encPの破壊、相補、異種性発現によって、benzoyl-CoA形成に必要なphenylalanine ammonia-lyaseであることを確認。encPの破壊でcinnamate and enterocinの産生を完全に抑制する。
- encQ (Enter_00170, AF254925 18390-18145, -): putative ferredoxin. 4.5 electron carrier
  PMID 11137817: Cloning, sequencing and analysis of the enterocin biosynthesis gene cluster from the marine isolate 'Streptomyces maritimus': evidence for the derailment of an aromatic polyketide synthase. (Chem Biol. , 2000) Curator's comment: enterocin と wailupemycinsの生合成をコードするgene clusterの同定。 EncQ: Ferredoxin 配列解析のみ。上流に隣接するencRとおそらく翻訳共役なので、EncRのreoxidationにEncQも関与すると考えられる。P-450 reoxidationに必要なNADPH-ferredoxin reductaseはenc clusterにはなく、たぶん一次代謝によって補充される。 Related Reference ACC P29603 PmId PMID 8045914: ( , ) Curator's comment: Blast 18th, id38%, 0.001 Pyrococcus furiosus_fdxA Ferredoxin ferredoxin gene fdxAのクローニング、シークエンス、E.coliで発現して得たrecombinant ferredoxinとnative ferredoxinsの特性を比較して一致を確認している。
- encR (Enter_00180, AF254925 19589-18384, -): cytochrome P450. C-5 hydroxylate; 3.3 modification reduction
  PMID 11137817: Cloning, sequencing and analysis of the enterocin biosynthesis gene cluster from the marine isolate 'Streptomyces maritimus': evidence for the derailment of an aromatic polyketide synthase. (Chem Biol. , 2000) PMID 17704772: Enzymatic total synthesis of enterocin polyketides. (Nat Chem Biol. , 2007) Curator's comment: [PMID: 11137817](2000) enterocin と wailupemycinsの生合成をコードするgene clusterの同定。 EncR: Cytochrome P-450 hydroxylase monooxygenase inhibitorであるancymidol によって、S.maritimusでのenterocin産生は減り、5-deoxyenterocinが蓄積する。 EncRをクローニング、maltose-binding-protein(MBP) affinity tagを付けて精製。反応産物のLC-MS解析から、MBP-EncRは 5-deoxyenterocin → enterocin への変換をすることを実証。 またMBP-EncRはancymidol によって抑制されたので、in vivoでのancymidol による結果が、CYP450 EncR抑制のせいであることも確認された。 --- [PMID: 17704772](2007) enc genesを異種性に発現して得たタンパクを用いて、enterocinをin vitroに合成している。 EncA/B, EncC, EncD, EncN, EncM, EncK, EncR, SgFabD + benzoic acid, ATP/Mg2+, NADPH, SAM, ferredoxin, ferredoxin-NADP+ reductase, catalaseでenterocin, wailupemycin F and Gの産生あり。 他のCYP450でも報告があるようにEncRはSAMで抑制されることがさらなる解析から明らかになったので、5-deoxyenterocinを含むnonpolar reaction productsを酸性条件下で抽出し、これがEncR-catalyzed reactionを受けてenterocinが得られることを確認した。
- encS (Enter_00190, AF254925 20329-19682, -): putative TetR family transcriptional regulator. 4.1 transcriptional regulator
  PMID 11137817: Cloning, sequencing and analysis of the enterocin biosynthesis gene cluster from the marine isolate 'Streptomyces maritimus': evidence for the derailment of an aromatic polyketide synthase. (Chem Biol. , 2000) Curator's comment: enterocin と wailupemycinsの生合成をコードするgene clusterの同定。 EncS: Regulatory protein aa 52-67でputative helix-turn-helix motifを含み、TetR familyのtranscriptional repressorsに共通するmotif(Pfam: PF00440)を含む。 Family/Domain FD IPR001647 Curator's comment: [IPR001647] Transcription regulator, TetR-like, DNA-binding, bacterial/archaeal (Domain)
- encT (Enter_00200, AF254925 20407-21855, +): putative drug resistance transporter. 4.3 transport

PKS Type: TypeII
Starter Unit: benzoyl-CoA
Chain Length: 8
Sugar Unit: none
Activity: Antibacterial
Composition: C22H20O10, Enterocin

References
Cloning, sequencing and analysis of the enterocin biosynthesis gene cluster from the marine isolate 'Streptomyces maritimus': evidence for the derailment of an aromatic polyketide synthase. Piel J, Hertweck C, Shipley PR, Hunt DM, Newman MS, Moore BS. Chem Biol. 7 (2000) 943-55, PMID 11137817
Mutational analysis of the enterocin favorskii biosynthetic rearrangement. Xiang L, Kalaitzis JA, Nilsen G, Chen L, Moore BS. Org Lett. 4 (2002) 957-60, PMID 11893195
Inactivation, complementation, and heterologous expression of encP, a novel bacterial phenylalanine ammonia-lyase gene. Xiang L, Moore BS. J Biol Chem. 277 (2002) 32505-9, PMID 12082112
Characterization of benzoyl coenzyme A biosynthesis genes in the enterocin-producing bacterium "Streptomyces maritimus". Xiang L, Moore BS. J Bacteriol. 185 (2003) 399-404, PMID 12511484
Mutasynthesis of enterocin and wailupemycin analogues. Kalaitzis JA, Izumikawa M, Xiang L, Hertweck C, Moore BS. J Am Chem Soc. 125 (2003) 9290-1, PMID 12889947
Context-dependent behavior of the enterocin iterative polyketide synthase; a new model for ketoreduction. Hertweck C, Xiang L, Kalaitzis JA, Cheng Q, Palzer M, Moore BS. Chem Biol. 11 (2004) 461-8, PMID 15123240
EncM, a versatile enterocin biosynthetic enzyme involved in Favorskii oxidative rearrangement, aldol condensation, and heterocycle-forming reactions. Xiang L, Kalaitzis JA, Moore BS. Proc Natl Acad Sci U S A. 101 (2004) 15609-14, PMID 15505225
Priming type II polyketide synthases via a type II nonribosomal peptide synthetase mechanism. Izumikawa M, Cheng Q, Moore BS. J Am Chem Soc. 128 (2006) 1428-9, PMID 16448095
Enzymatic total synthesis of enterocin polyketides. Cheng Q, Xiang L, Izumikawa M, Meluzzi D, Moore BS. Nat Chem Biol. 3 (2007) 557-8, PMID 17704772
In vitro biosynthesis of unnatural enterocin and wailupemycin polyketides. Kalaitzis JA, Cheng Q, Thomas PM, Kelleher NL, Moore BS. J Nat Prod. 72 (2009) 469-72, PMID 19215142
Policing starter unit selection of the enterocin type II polyketide synthase by the type II thioesterase EncL. Kalaitzis JA, Cheng Q, Meluzzi D, Xiang L, Izumikawa M, Dorrestein PC, Moore BS. Bioorg Med Chem. 19 (2011) 6633-8, PMID 21531566
Flavin-mediated dual oxidation controls an enzymatic Favorskii-type rearrangement. Teufel R, Miyanaga A, Michaudel Q, Stull F, Louie G, Noel JP, Baran PS, Palfey B, Moore BS. Nature. 503 (2013) 552-6, PMID 24162851
Biochemical Establishment and Characterization of EncM's Flavin-N5-oxide Cofactor. Teufel R, Stull F, Meehan MJ, Michaudel Q, Dorrestein PC, Palfey B, Moore BS. J Am Chem Soc. 137 (2015) 8078-85, PMID 26067765
The Bacterial Ammonia Lyase EncP: A Tunable Biocatalyst for the Synthesis of Unnatural Amino Acids. Weise NJ, Parmeggiani F, Ahmed ST, Turner NJ. J Am Chem Soc. 137 (2015) 12977-83, PMID 26390197